Complex: MYC-MAX transcriptional activator complex
Organism: Homo sapiens
Complex Portal accession: CPX-91
Assembly: Heterodimer

Proto-oncogenic transcriptional activator recognizing E box hexanucleotides containing the DNA consensus sequence CACGTG within gene promoters. The MYC-MAX heterodimer upregulates gene transcription by interaction with TATA binding protein (TBP, P20226), which in turn upregulates RNA polymerase transcription of the gene. Role in cellular proliferation and division.

Properties: On binding to its obligatory partner MAX, a bHLHZip protein, the C-terminal domain of the intrinsically disordered protein MYC forms an ordered alpha-helical structure that extends into a left-handed coiled coil formed by the two leucine zipper motifs This stable four-helix bundle binds to specific DNA sequences, such as CACGTG E-box motifs. The dimerization event is driven by the leucine zipper and the HLH motifs, while the basic regions interact with DNA. The complex may dimerize to form a bivalent heterotetramer. which may enable the complex to engage multiple cognate sites.

Gene Ontology: nucleus (GO:0005634); E-box binding (GO:0070888); Myc-Max complex (GO:0071943); sequence-specific DNA binding transcription factor activity (GO:0003700); positive regulation of transcription, DNA-templated (GO:0045893)

Components:
- MYC (Myc proto-oncogene protein, UniProt P01106), 1 copy
- MAX (Protein max, UniProt P61244), 1 copy

Disease: Burkitts lymphoma [EFO:0000309]: a form of undifferentiated malignant LYMPHOMA usually found in central Africa, but also reported in other parts of the world. It is commonly manifested as a large osteolytic lesion in the jaw or as an abdominal mass. B-cell antigens are expressed on the immature cells that make up the tumor in virtually all cases of Burkitt lymphoma.; Neuroblastoma [EFO:0000621]: a neuroblastic tumor characterized by the presence of neuroblastic cells, the absence of ganglion cells, and the absence of a prominent Schwannian stroma formation. A common neoplasm of early childhood arising from neural crest cells in the sympathetic nervous system, and characterized by diverse clinical behavior, ranging from spontaneous remission to rapid metastatic progression and death. This tumor is the most common intraabdominal malignancy of childhood, but it may also arise from thorax, neck, or rarely occur in the central nervous system. Histologic features include uniform round cells with hyperchromatic nuclei arranged in nests and separated by fibrovascular septa. Neuroblastomas may be associated with the opsoclonus-myoclonus syndrome (MeSH).; Lung carcinoma [EFO:0001071]: a carcinoma originating in the lung. Lung carcinomas usually arise from the epithelium that lines the bronchial tree (bronchogenic carcinomas), and are classified as small cell or non-small cell carcinomas. Non-small cell lung carcinomas are usually adenocarcinomas, squamous cell carcinomas, or large cell carcinomas. Metastatic carcinomas to the lung are also common, and can be difficult to distinguish from primary tumors.
Reactome: R-HSA-188378
PDB structures: 6G6J, 6G6L, 6G6K, 1NKP
ChEMBL targets: CHEMBL3301395
Evidence: physical interaction evidence used in manual assertion (ECO:0000353); intact:EBI-8678451
References: PMID 31260268, PMID 8425218, PMID 12553908, PMID 24384812